Reaction: NADH + H+ + Cortisol <-> NAD+ + 11beta,17alpha,21-Trihydroxypregnenolone (SABIO-RK)